A biochemical reaction

Equation:
5-Hydroxyconiferyl alcohol <=> 5-Hydroxy-guaiacyl lignin

Compounds:
- 5-Hydroxyconiferyl alcohol (C12205, C10H12O4)
- 5-Hydroxy-guaiacyl lignin (C15807)

Pathways:
- Phenylpropanoid biosynthesis (map00940)

Name of this reaction: donor:hydrogen-peroxide oxidoreductase
KEGG reaction R07443

Enzymes:
- catalase-peroxidase (EC 1.11.1.21)
- peroxidase (EC 1.11.1.7)

Orthologs:
- peroxidase (K00430): Arabidopsis AT1G05240, AT1G05250, RCI3, PER4, AT1G14550, AT1G24110, AT1G30870, AT1G34510, AT1G44970, AT1G49570, AT1G68850, AT1G71695, AT1G77100, AT2G18140, AT2G18150, AT2G18980, AT2G22420, AT2G24800, AT2G34060, AT2G35380, AT2G37130, AT2G38380, AT2G38390, AT2G39040, AT2G41480, AT2G43480, AT3G01190, AT3G03670, AT3G17070, AT3G21770, AT3G28200, AT3G32980, PRXCA, PRXCB, AT3G49960, AT3G50990, Prx37, AT4G08780, AT4G11290, AT4G16270, AT4G17690, PRXR1, AT4G25980, AT4G26010, AT4G30170, AT4G31760, AT4G33420, AT4G33870, AT4G36430, AT4G37520, AT4G37530, PRX52, PA2, AT5G06730, AT5G14130, AT5G15180, AT5G17820, AT5G19880, AT5G19890, RHS18, AT5G24070, AT5G39580, AT5G40150, PER64, AT5G47000, AT5G51890, AT5G58390, AT5G58400, AT5G64100, AT5G64110, AT5G64120, AT5G66390, RHS19
- catalase-peroxidase (katG, K03782): E. coli katG
- peroxiredoxin 6 (PRDX6, K11188): human PRDX6; Arabidopsis PER1

Comment:
- oxidative polymerization (see R02596, R03919, R04007)
